SUP6 (SGD:S000006780)
Organism: Saccharomyces cerevisiae S288C
Type: Gene Ontology causal activity model

Annotated activities:
- SUP6 acts in translational elongation [curator inference: PMID 9023104]
- SUP6 has triplet codon-amino acid adaptor activity [match to sequence model: PMID 9023104]
Other statements:
- SUP6 (located in cytosol) [curator inference: PMID 9023104]